Cytochrome oxidase inhibition leading to increased nasal lesions
Adverse outcome pathway 368, AOP-Wiki

Abstract:
The AOP is initiated by inhibition of cytochrome oxidase, one of the complexes that carry out oxidative phosphorylation, the main process through which cellular energy is created in the form of ATP (Kühlbrandt 2015; Cogliati et al. 2018). With sufficient inhibition, cell death can occur, particularly for cells with high energy demand like neurons (Kann and Kovács 2007; Rugarli and Langer 2012). Under continued chemical insult, neuronal cell death in the olfactory epithelium may exceed the capacity of olfactory neurons to generate, resulting in adaptive tissue remodeling and basal cell hyperplasia (here defined as olfactory nasal lesions) (Monticello et al. 1990; Hardisty et al. 1999; Teeguarden 2017).

Events in order:
1. Molecular initiating event: Inhibition, cytochrome oxidase [molecular level]
2. Key event: Increase, Cell death [cellular level]
3. Adverse outcome: Increased, nasal lesions [organ level]

Causal links:
- Inhibition, cytochrome oxidase leads to Increase, Cell death (adjacent, evidence high)
- Increase, Cell death leads to Increased, nasal lesions (adjacent, evidence high)

Taxa (evidence): rodents (high), human (high)
Life stages: All life stages (high)
Sex: Unspecific (high)

Background:
This AOP was developed for the purpose of bringing mechanistic information as one input into the selection of a point of departure in chemical-specific exposure limit. Based on that purpose, key events were defined and organized into hypothesized AOPs based on previously published systematic reviews on a single chemical (hydrogen sulfide); follow-up literature searches were conducted to inform the WOE assessment to include additional chemical stressors that activate the MIE (potassium cyanide, sodium azide, beta amyloid peptides).
This Adverse Outcome Pathway (AOP) was edited as part of an Environmental Protection Agency effort to represent putative AOPs from peer-reviewed literature which were heretofore unrepresented in the AOP-Wiki. The originating work for this AOP was Goyak, K.O. and Lewis, R.J. 2021. Application of adverse outcome pathway networks to integrate mechanistic data informing the choice of a point of departure for hydrogen sulfide exposure limits. Critical Reviews in Toxicology 51(3): 193-208. This publication, and the work cited within, were used create and support this AOP and its respective KE and KER pages. Empirical studies were primarily from laboratory rodents and humans.

Development strategy:
The scope of the aforementioned EPA project was limited to re-representing the AOP(s) as presented in the originating publication. The literature used to support this AOP and its constituent pages began with the originating publication and followed to the primary, secondary, and tertiary works cited therein. KE and KER page creation and re-use was determined using Handbook principles where page re-use was preferred.

Overall assessment:
1. Support for Biological Plausibility of Key Event Relationships: Is there a mechanistic relationship between KEup and KEdown consistent with established biological knowledge?
Key Event Relationship (KER) | Level of Support Strong = Extensive understanding of the KER based on extensive previous documentation and broad acceptance.
Relationship 3503: Inhibition, cytochrome oxidase leads to Increase, cell death | Strong support. The relationship between inhibition of cytochrome oxidase and increased nasal cell death is broadly accepted and supported among human and laboratory mammal data.
Relationship 3504: Increase, cell death leads to Increased, nasal lesions | Strong support. The relationship between increased nasal cell death and increased nasal lesions is broadly accepted and supported among human and laboratory mammal data.
Overall | Strong support. Extensive understanding of the relationships between events from empirical studies from humans and laboratory mammals.

Domain of applicability:
Life Stage: Applies to all life stages.
Sex: Applies to both males and females; not sex-specific.
Taxonomic: Primarily studied in humans and laboratory rodents. Plausible for most mammals due to similar nose architecture.

Essentiality of the key events:
2. Essentiality of Key Events: Are downstream KEs and/or the AO prevented if an upstream KE is blocked?
Key Event (KE) | Level of Support Strong = Direct evidence from specifically designed experimental studies illustrating essentiality and direct relationship between key events.
KE 1840 Inhibition, cytochrome oxidase | Strong support. Inhibition of cytochrome oxidase leads to increased nasal cell death. Evidence is available from toxicant and histology studies measuring enzyme activity and nasal cell death levels. Best evidence for essentiality of inhibition of cytochrome oxidase is in toxicant and histology studies in which inhibition of cytochrome oxidase leads to increased nasal cell death, with baseline levels of nasal cell death in the absence of stressor. Cell death can be caused by many factors in biological systems.
KE 1825 Increase, cell death | Strong support. Increased nasal cell death leads to increased nasal lesions. Evidence is available from toxicant and histology studies measuring nasal cell death and resulting nasal lesions. Best evidence for essentiality of increased nasal cell death is in toxicant and histology studies in which increased nasal cell death leads to increased nasal lesion, with baseline levels of nasal lesions in the absence of stressors. Nasal lesions can also be caused by damaged cells.
KE 2312 Increased, Nasal lesions | This is the final event of the AOP.
Overall | Strong support. Direct evidence from empirical studies from laboratory mammals and human cell lines for all key events.

Weight of evidence:
3. Empirical Support for Key Event Relationship: Does empirical evidence support that a change in KEup leads to an appropriate change in KEdown?
Key Event Relationship (KER) | Level of Support Strong = Experimental evidence from exposure to toxicant shows consistent change in both events across taxa and study conditions.
Relationship 3503: Inhibition, cytochrome oxidase leads to Increase, cell death | Strong support. Inhibition of cytochrome oxidase leads to increased nasal cell death. Evidence is available from toxicant and histology studies. Inhibition of cytochrome oxidase occurred earlier in the time-course of exposure than increased nasal cell death, and the concentrations that inhibited cytochrome oxidase were equal to or lower than the concentrations that increased nasal cell death. Therefore, the data support a causal relationship.
Relationship 3504: Increase, cell death leads to Increased, nasal lesions | Strong support. Increased nasal cell death leads to increased nasal lesions. Evidence is available from toxicant and histology studies. Increased nasal cell death occurred earlier in the time-course of exposure than increased nasal lesions, and the concentrations that increased nasal cell death were equal to or lower than the concentrations that increased nasal lesions. Therefore, the data support a causal relationship.
Overall | Strong support. Evidence from empirical studies shows consistent change in both events including frequent testing in laboratory mammals, with upstream events occurring earlier in the time-course of exposure and at equal or lower concentrations than downstream events, supporting causal relationships.

Known modulating factors:
Modulating Factor (MF) | Influence or Outcome | KER(s) involved
| |

Quantitative considerations:
Current body of evidence does not support a precise understanding of how much change nor how long change in cytochrome oxidase inhibition is needed to cause an increase in nasal lesions.

Potential applications:
This AOP could help support the use of an in vitro cytochrome oxidase assay to screen chemicals for potential to cause nasal lesions. This assay could be incorporated into tiered testing strategies, and be applied to chemicals where occupational or environmental inhalation exposures might be expected.

References:
Cogliati S, Lorenzi I, Rigoni G, Caicci F, Soriano ME. 2018. Regulation of Mitochondrial Electron Transport Chain Assembly. Journal of Molecular Biology. 430(24):4849-4873.
Goyak, K.O. and Lewis, R.J. 2021. Application of adverse outcome pathway networks to integrate mechanistic data informing the choice of a point of departure for hydrogen sulfide exposure limits. Critical Reviews in Toxicology 51(3): 193-208.
Hardisty JF, Garman RH, Harkema JR, Lomax LG, Morgan KT. 1999. Histopathology of Nasal Olfactory Mucosa from Selected Inhalation Toxicity Studies Conducted with Volatile Chemicals. Toxicologic Pathology. 27(6):618-627.
Kann O, Kovács R. 2007. Mitochondria and neuronal activity. American Journal of Physiology-Cell Physiology. 292(2):C641-C657.
Kühlbrandt W. 2015. Structure and function of mitochondrial membrane protein complexes. BMC Biology. 13(1):89.
Monticello TM, Morgan KT, Uraih L. 1990. Nonneoplastic nasal lesions in rats and mice. Environmental health perspectives. 85:249-274.
Rugarli EI, Langer T. 2012. Mitochondrial quality control: a matter of life and death for neurons. The EMBO Journal. 31(6):1336-1349.
Teeguarden JG. 2017. AOP136: Intracellular acidification induced olfactory epithelial injury leading to site of contact nasal tumors (status as of 5 July 2019: "Open for citation & Comment"). Last modified 20 March 2017. https://aopwiki.org/aops/136.
NOTE: Italics indicate edits from John Frisch March 2025. A full list of updates can be found in the Change Log on the View History page.